Operon: osmY
Organism: Escherichia coli K-12 MG1655
Source: RegulonDB 14.5
Location: 4611396-4612001, forward strand
Promoter sequences: the transcription start is the capital letter

Genes in order:
1. osmY (b4376): osmotically inducible protein Y

Transcription units:
- osmY, from promoter osmYp (sigma70), start -243 from osmY, sequence ttgcttatgttttcgctgatatcccgagcggtttcaaaattgtgatctatatttaacaaaGtgatgacatttctgacggcg; activated by ppGpp; repressed by FliZ, CRP-cyclic-AMP, Lrp, IHF, Fis. Unrated evidence, PMID 1317380, 31964733.
- osmY, from promoter osmYp2 (sigma38), start -243 from osmY, sequence ttgcttatgttttcgctgatatcccgagcggtttcaaaattgtgatctatatttaacaaaGtgatgacatttctgacggcg; activated by ppGpp; repressed by FliZ, Fis, CRP-cyclic-AMP, IHF, Lrp. Unrated evidence, PMID 1317380, 31964733.
